Trifucosylated iso-lacto-N-octaose
KEGG glycan G12861
Also called: TFiLNO; (Gal)4 (Glc)1 (GlcNAc)3 (LFuc)3

[Properties]
  Mass: 1876.7
  Composition: (Gal)4 (Glc)1 (GlcNAc)3 (LFuc)3

[Cross-references]
  GlyTouCan: G32773JJ
  JCGGDB: JCGG-STR016125

[References]
  Kogelberg H et al. Determination by electrospray mass spectrometry and 1H-NMR spectroscopy of primary structures of variously fucosylated neutral oligosaccharides based on the iso-lacto-N-octaose core. Eur J Biochem 271:1172-86 (2004) PMID:15009196
